RAMP3 (receptor (G protein-coupled) activity modifying protein 3)
Signalling relations curated in SPIKE. Organism: Homo sapiens.

Interacts with: HSPB3 (IP) [PMID 16169070]; PDCD6IP (IP) [PMID 16169070]